EC 1.1.1.85: 3-isopropylmalate dehydrogenase

Other names: beta-IPM dehydrogenase; beta-isopropylmalate dehydrogenase; IMDH
Class: Oxidoreductases (EC 1.-.-.-) > Acting on the CH-OH group of donors (EC 1.1.-.-) > With NAD(+) or NADP(+) as acceptor (EC 1.1.1.-)
Reaction catalysed:
- (2R,3S)-3-isopropylmalate + NAD(+) = 4-methyl-2-oxopentanoate + CO2 + NADH
Rhea reactions: (2R,3S)-3-isopropylmalate + NAD(+) = 4-methyl-2-oxopentanoate + CO2 + NADH (RHEA:32271)
Cofactors recorded on its proteins: Mg(2+) (305), Mn(2+) (305)
Pathways recorded on its proteins:
- Amino-acid biosynthesis; L-leucine biosynthesis; L-leucine from 3-methyl-2-oxobutanoate (303)
- Mycotoxin biosynthesis (2)
- Antifungal biosynthesis (1)
- Secondary metabolite biosynthesis (1)
- Amino-acid biosynthesis; L-isoleucine biosynthesis; 2-oxobutanoate from pyruvate (1)

Swiss-Prot proteins (305 in 299 organisms):
- Acidithiobacillus ferrooxidans (Thiobacillus ferrooxidans): leuB (Q56268)
- Acinetobacter baylyi (strain ATCC 33305 / BD413 / ADP1): leuB (Q6FEV6)
- Agrobacterium fabrum (strain C58 / ATCC 33970) (Agrobacterium tumefaciens (strain C58)): leuB (P24404)
- Albidiferax ferrireducens (strain ATCC BAA-621 / DSM 15236 / T118) (Rhodoferax ferrireducens): leuB (Q21XI1)
- Aliivibrio fischeri (strain ATCC 700601 / ES114) (Vibrio fischeri): leuB (Q5E857)
- Alternaria alternata (Alternaria rot fungus) (Torula alternata): AMT6 (C9K7B7)
- Anaeromyxobacter dehalogenans (strain 2CP-C): leuB (Q2IJK7)
- Aquifex aeolicus (strain VF5): leuB (O66607)
- Arabidopsis thaliana (Mouse-ear cress): IMDH1 (Q9FMT1), IMDH2 (P93832), IMDH3 (Q9SA14)
- Archaeoglobus fulgidus (strain ATCC 49558 / DSM 4304 / JCM 9628 / NBRC 100126 / VC-16): leuB (O29627)
- Aromatoleum aromaticum (strain DSM 19018 / LMG 30748 / EbN1) (Azoarcus sp. (strain EbN1)): leuB (Q5P1J6)
- Aspergillus niger: leu2A (P87256), leu2B (P87257)
- Aspergillus pachycristata (strain ATCC 58397 / KCTC 6058 / NRRL 11440 / A42355) (Aspergillus nidulans var. roseus): htyC (K0E689)
- Azotobacter vinelandii: leuB (P96197)
- Bacillus anthracis: leuB (Q81T67)
- Bacillus caldotenax: leuB (P05644)
- Bacillus cereus (strain ATCC 10987 / NRS 248): leuB (Q73B99)
- Bacillus cereus (strain ATCC 14579 / DSM 31 / CCUG 7414 / JCM 2152 / NBRC 15305 / NCIMB 9373 / NCTC 2599 / NRRL B-3711): leuB (Q81G11)
- Bacillus cereus (strain ZK / E33L): leuB (Q63DX7)
- Bacillus licheniformis (strain ATCC 14580 / DSM 13 / JCM 2505 / CCUG 7422 / NBRC 12200 / NCIMB 9375 / NCTC 10341 / NRRL NRS-1264 / Gibson 46): leuB (Q65GI9)
- Bacillus subtilis (strain 168): leuB (P05645)
- Bacillus thuringiensis subsp. konkukian (strain 97-27): leuB (Q6HLF2)
- Bacteroides fragilis (strain ATCC 25285 / DSM 2151 / CCUG 4856 / JCM 11019 / LMG 10263 / NCTC 9343 / Onslow / VPI 2553 / EN-2): leuB (Q5LAB4)
- Bacteroides fragilis (strain YCH46): leuB (P54354)
- Bacteroides thetaiotaomicron (strain ATCC 29148 / DSM 2079 / JCM 5827 / CCUG 10774 / NCTC 10582 / VPI-5482 / E50): leuB (Q8A6M0)
- Beutenbergia cavernae (strain ATCC BAA-8 / DSM 12333 / CCUG 43141 / JCM 11478 / NBRC 16432 / NCIMB 13614 / HKI 0122): leuB (C5C2I9)
- Bifidobacterium longum (strain DJO10A): leuB (B3DTF8)
- Bifidobacterium longum (strain NCC 2705): leuB (Q8G500)
- Bifidobacterium longum subsp. infantis (strain ATCC 15697 / DSM 20088 / JCM 1222 / NCTC 11817 / S12): leuB (B7GUI8)
- Blastobotrys adeninivorans (Yeast) (Arxula adeninivorans): LEU2 (Q8NKB8)
- Blochmanniella floridana: leuB (Q7VQJ7)
- Blochmanniella pennsylvanica (strain BPEN): leuB (Q493R1)
- Bordetella avium (strain 197N): leuB (Q2KYL5)
- Bordetella bronchiseptica (strain ATCC BAA-588 / NCTC 13252 / RB50) (Alcaligenes bronchisepticus): leuB1 (Q7WNM3), leuB2 (Q7WKH4)
- Bordetella parapertussis (strain 12822 / ATCC BAA-587 / NCTC 13253): leuB (Q7W929)
- Bordetella pertussis (strain Tohama I / ATCC BAA-589 / NCTC 13251): leuB (Q7VY73)
- Bradyrhizobium diazoefficiens (strain JCM 10833 / BCRC 13528 / IAM 13628 / NBRC 14792 / USDA 110): leuB1 (Q89XA0), leuB2 (Q89X19)
- Brassica napus (Rape): P29102
- Brucella abortus (strain 2308): leuB (Q2YL58)
- Brucella abortus biovar 1 (strain 9-941): leuB (Q579B1)
- Brucella melitensis biotype 1 (strain ATCC 23456 / CCUG 17765 / NCTC 10094 / 16M): leuB (Q8YCX4)
- Brucella suis biovar 1 (strain 1330): leuB (Q8FVF3)
- Buchnera aphidicola subsp. Acyrthosiphon pisum (strain APS) (Acyrthosiphon pisum symbiotic bacterium): leuB (P56933)
- Buchnera aphidicola subsp. Baizongia pistaciae (strain Bp): leuB (P59515)
- Buchnera aphidicola subsp. Cinara cedri (strain Cc): leuB (Q5WPZ9)
- Buchnera aphidicola subsp. Diuraphis noxia: leuB (O85071)
- Buchnera aphidicola subsp. Macrosiphoniella ludovicianae: leuB (Q9EVG3)
- Buchnera aphidicola subsp. Pemphigus spyrothecae: leuB (P59027)
- Buchnera aphidicola subsp. Rhopalosiphum padi: leuB (P48572)
- Buchnera aphidicola subsp. Schizaphis graminum (strain Sg): leuB (O85064)
- Buchnera aphidicola subsp. Thelaxes suberi: leuB (O31292)
- Buchnera aphidicola subsp. Uroleucon aeneum: leuB (Q9EVG6)
- Buchnera aphidicola subsp. Uroleucon ambrosiae: leuB (Q9EVG9)
- Buchnera aphidicola subsp. Uroleucon erigeronensis: leuB (Q9EVH5)
- Buchnera aphidicola subsp. Uroleucon helianthicola: leuB (Q9EVH8)
- Buchnera aphidicola subsp. Uroleucon obscurum: leuB (Q9EVI1)
- Buchnera aphidicola subsp. Uroleucon rudbeckiae: leuB (Q9EVE1)
- Buchnera aphidicola subsp. Uroleucon rurale: leuB (Q9AQC8)
- Buchnera aphidicola subsp. Uroleucon solidaginis: leuB (Q9EVI4)
- Buchnera aphidicola subsp. Uroleucon sonchi: leuB (Q9EVI7)
- Burkholderia lata (strain ATCC 17760 / DSM 23089 / LMG 22485 / NCIMB 9086 / R18194 / 383): leuB (Q393X4)
- Burkholderia mallei (strain ATCC 23344): leuB (Q62AI9)
- Burkholderia multivorans (strain ATCC 17616 / 249): leuB (Q845W3)
- Burkholderia pseudomallei (strain 1710b): leuB (Q3JKG9)
- Burkholderia pseudomallei (strain K96243): leuB (Q63JL2)
- Burkholderia thailandensis (strain ATCC 700388 / DSM 13276 / CCUG 48851 / CIP 106301 / E264): leuB (Q2T7H6)
- Caldanaerobacter subterraneus subsp. tengcongensis (strain DSM 15242 / JCM 11007 / NBRC 100824 / MB4) (Thermoanaerobacter tengcongensis): leuB (Q8RDK0)
- Campylobacter jejuni (strain RM1221): leuB (Q5HS77)
- Campylobacter jejuni subsp. jejuni serotype O:2 (strain ATCC 700819 / NCTC 11168): leuB (Q9PLW0)
- Candida albicans (Yeast): LEU2 (P87186)
- Candida boidinii (Yeast): LEU2 (Q01987)
- Candida glabrata (strain ATCC 2001 / BCRC 20586 / JCM 3761 / NBRC 0622 / NRRL Y-65 / CBS 138) (Yeast) (Nakaseomyces glabratus): LEU2 (O14429)
- Candida maltosa (Yeast): LEU2 (P07139)
- Carboxydothermus hydrogenoformans (strain ATCC BAA-161 / DSM 6008 / Z-2901): leuB (Q3AEQ2)
- Caulobacter vibrioides (strain ATCC 19089 / CIP 103742 / CB 15) (Caulobacter crescentus): leuB (Q9ABN3)
- Cereibacter sphaeroides (strain ATCC 17023 / DSM 158 / JCM 6121 / CCUG 31486 / LMG 2827 / NBRC 12203 / NCIMB 8253 / ATH 2.4.1.) (Rhodobacter sphaeroides): leuB (Q3IZJ3)
- Chlorobaculum tepidum (strain ATCC 49652 / DSM 12025 / NBRC 103806 / TLS) (Chlorobium tepidum): leuB (P59028)
- Chlorobium chlorochromatii (strain CaD3): leuB (Q3APC4)
- Chlorobium luteolum (strain DSM 273 / BCRC 81028 / 2530) (Pelodictyon luteolum): leuB (Q3B595)
- Chromobacterium violaceum (strain ATCC 12472 / DSM 30191 / JCM 1249 / CCUG 213 / NBRC 12614 / NCIMB 9131 / NCTC 9757 / MK): leuB (Q7NUC2)
- Chromohalobacter israelensis (strain ATCC BAA-138 / DSM 3043 / CIP 106854 / NCIMB 13768 / 1H11) (Chromohalobacter salexigens): leuB (Q1QUR0)
- Clavibacter michiganensis subsp. michiganensis (strain NCPPB 382): leuB (A5CPZ4)
- Clavibacter sepedonicus (Clavibacter michiganensis subsp. sepedonicus): leuB (B0RIP4)
- Clostridium acetobutylicum (strain ATCC 824 / DSM 792 / JCM 1419 / IAM 19013 / LMG 5710 / NBRC 13948 / NRRL B-527 / VKM B-1787 / 2291 / W): leuB (Q97EE2)
- Clostridium pasteurianum: leuB (P31958)
- Colwellia psychrerythraea (strain 34H / ATCC BAA-681) (Vibrio psychroerythus): leuB (Q47WG3)
- Corynebacterium aurimucosum (strain ATCC 700975 / DSM 44827 / CIP 107346 / CN-1) (Corynebacterium nigricans): leuB (C3PFX5)
- Corynebacterium diphtheriae (strain ATCC 700971 / NCTC 13129 / Biotype gravis): leuB (Q6NHM7)
- Corynebacterium efficiens (strain DSM 44549 / YS-314 / AJ 12310 / JCM 11189 / NBRC 100395): leuB (Q8FPV5)
- Corynebacterium glutamicum (strain ATCC 13032 / DSM 20300 / JCM 1318 / BCRC 11384 / CCUG 27702 / LMG 3730 / NBRC 12168 / NCIMB 10025 / NRRL B-2784 / 534): leuB (P94631)
- Corynebacterium glutamicum (strain R): leuB (A4QDP9)
- Corynebacterium jeikeium (strain K411): leuB (Q4JUQ0)
- Corynebacterium kroppenstedtii (strain DSM 44385 / JCM 11950 / CIP 105744 / CCUG 35717): leuB (C4LJH3)
- Corynebacterium urealyticum (strain ATCC 43042 / DSM 7109): leuB (B1VG35)
- Cupriavidus metallidurans (strain ATCC 43123 / DSM 2839 / NBRC 102507 / CH34) (Ralstonia metallidurans): leuB (Q1LKH7)
- Cupriavidus pinatubonensis (strain JMP 134 / LMG 1197) (Cupriavidus necator (strain JMP 134)): leuB (Q46YW0)
- Debaryomyces hansenii (strain ATCC 36239 / CBS 767 / BCRC 21394 / JCM 1990 / NBRC 0083 / IGC 2968) (Yeast) (Torulaspora hansenii): LEU2 (Q6B458)
- Dechloromonas aromatica (strain RCB): leuB1 (Q47HR1), leuB2 (Q479H7)
- Dehalococcoides mccartyi (strain ATCC BAA-2266 / KCTC 15142 / 195) (Dehalococcoides ethenogenes (strain 195)): leuB (Q3Z896)
- Dehalococcoides mccartyi (strain CBDB1): leuB (Q3ZXI7)
- Deinococcus geothermalis (strain DSM 11300 / CIP 105573 / AG-3a): leuB (Q1IZK2)
- Deinococcus radiodurans (strain ATCC 13939 / DSM 20539 / JCM 16871 / CCUG 27074 / LMG 4051 / NBRC 15346 / NCIMB 9279 / VKM B-1422 / R1): leuB (Q9RTH9)
- Desulfitobacterium hafniense (strain Y51): leuB (Q24XT2)
- Desulfotalea psychrophila (strain LSv54 / DSM 12343): leuB (Q6ANR1)
- Diutina rugosa (Yeast) (Candida rugosa): LEU2 (Q9HDQ5)
- Eremothecium gossypii (strain ATCC 10895 / CBS 109.51 / FGSC 9923 / NRRL Y-1056) (Yeast) (Ashbya gossypii): LEU2 (O60027)
- Escherichia coli (strain K12): leuB (P30125)
- Escherichia coli (strain UTI89 / UPEC): leuB (Q1RGC4)
- Escherichia coli O157:H7: leuB (Q8X9Z9)
- Escherichia coli O6:H1 (strain CFT073 / ATCC 700928 / UPEC): leuB (Q8FL76)
- Frankia casuarinae (strain DSM 45818 / CECT 9043 / HFP020203 / CcI3): leuB (Q2J6V8)
- Geobacillus kaustophilus (strain HTA426): leuB (Q5KWJ4)
- Geobacter metallireducens (strain ATCC 53774 / DSM 7210 / GS-15): leuB (Q39Y29)
- Geobacter sulfurreducens (strain ATCC 51573 / DSM 12127 / PCA): leuB (Q748X2)
- Glarea lozoyensis (strain ATCC 20868 / MF5171): gloI (S3DB74)
- Gloeobacter violaceus (strain ATCC 29082 / PCC 7421): leuB (Q7NFH4)
- Gluconobacter oxydans (strain 621H) (Gluconobacter suboxydans): leuB (Q5FUG5)
- Haemophilus influenzae (strain 86-028NP): leuB (Q4QLS3)
- Haemophilus influenzae (strain ATCC 51907 / DSM 11121 / KW20 / Rd): leuB (P43860)
- Hahella chejuensis (strain KCTC 2396): leuB (Q2SJD6)
- Halalkalibacterium halodurans (strain ATCC BAA-125 / DSM 18197 / FERM 7344 / JCM 9153 / C-125) (Bacillus halodurans): leuB (Q9K8E9)
- Haloferax volcanii (strain ATCC 29605 / DSM 3757 / JCM 8879 / NBRC 14742 / NCIMB 2012 / VKM B-1768 / DS2) (Halobacterium volcanii): leuB (D4GYE8)
- Hapsidospora chrysogena (Acremonium chrysogenum): LEU2 (Q12545)
- Helicobacter hepaticus (strain ATCC 51449 / 3B1): leuB (Q7VH33)
- Heyndrickxia coagulans (Weizmannia coagulans): leuB (P12010)
- Hydrogenovibrio crunogenus (strain DSM 25203 / XCL-2) (Thiomicrospira crunogena): leuB (Q31HI0)
- Jannaschia sp. (strain CCS1): leuB (Q28W67)
- Kluyveromyces lactis (strain ATCC 8585 / CBS 2359 / DSM 70799 / NBRC 1267 / NRRL Y-1140 / WM37) (Yeast) (Candida sphaerica): LEU2 (P23390)
- Kluyveromyces marxianus (Yeast) (Candida kefyr): LEU2 (P41766)
- Kodamaea ohmeri (Yeast) (Yamadazyma ohmeri): LEU2 (P41926)
- Lactococcus lactis subsp. lactis (strain IL1403) (Streptococcus lactis): leuB (Q02143)
- Leifsonia xyli subsp. xyli (strain CTCB07): leuB (Q6AEP6)
- Leptospira interrogans serogroup Icterohaemorrhagiae serovar Lai (strain 56601): leuB (P24015)
- Leptospira interrogans serogroup Icterohaemorrhagiae serovar copenhageni (strain Fiocruz L1-130): leuB (Q72RH7)
- Limnospira platensis (Arthrospira platensis): leuB (Q00412)
- Listeria innocua serovar 6a (strain ATCC BAA-680 / CLIP 11262): leuB (Q92A27)
- Listeria monocytogenes serotype 4b (strain F2365): leuB (Q71Y34)
- Listeria monocytogenes serovar 1/2a (strain ATCC BAA-679 / EGD-e): leuB (Q8Y5R8)
- Mannheimia succiniciproducens (strain KCTC 0769BP / MBEL55E): leuB (Q65V05)
- Maudiozyma exigua (Yeast) (Kazachstania exigua): LEU2 (Q96WT9)
- Maudiozyma humilis (Sour dough yeast) (Kazachstania humilis): LEU2 (Q6PY58)
- Mesorhizobium japonicum (strain LMG 29417 / CECT 9101 / MAFF 303099) (Mesorhizobium loti (strain MAFF 303099)): leuB (Q98E57)
- Methanocaldococcus jannaschii (strain ATCC 43067 / DSM 2661 / JAL-1 / JCM 10045 / NBRC 100440) (Methanococcus jannaschii): leuB (Q58130)
- Methanothermobacter thermautotrophicus (strain ATCC 29096 / DSM 1053 / JCM 10044 / NBRC 100330 / Delta H) (Methanobacterium thermoautotrophicum): leuB (O27441)
- Methylococcus capsulatus (strain ATCC 33009 / NCIMB 11132 / Bath): leuB (Q606F4)
- Moorella thermoacetica (strain ATCC 39073 / JCM 9320): leuB (Q2RGA0)
- Mycobacterium avium (strain 104): leuB (A0QJC2)
- Mycobacterium bovis (strain ATCC BAA-935 / AF2122/97): leuB (P94929)
- Mycobacterium bovis (strain BCG / Pasteur 1173P2): leuB (A1KMY9)
- Mycobacterium bovis (strain BCG / Tokyo 172 / ATCC 35737 / TMC 1019): leuB (C1AGB0)
- Mycobacterium leprae (strain Br4923): leuB (B8ZS15)
- Mycobacterium leprae (strain TN): leuB (O33117)
- Mycobacterium marinum (strain ATCC BAA-535 / M): leuB (B2HIH1)
- Mycobacterium sp. (strain JLS): leuB (A3PXQ2)
- Mycobacterium sp. (strain KMS): leuB (A1UE98)
- Mycobacterium sp. (strain MCS): leuB (Q1BAR4)
- Mycobacterium tuberculosis (strain ATCC 25177 / H37Ra): leuB (A5U706)
- Mycobacterium tuberculosis (strain ATCC 25618 / H37Rv): leuB (P9WKK9)
- Mycobacterium tuberculosis (strain CDC 1551 / Oshkosh): leuB (P9WKK8)
- Mycobacterium ulcerans (strain Agy99): leuB (A0PPY6)
- Mycolicibacterium gilvum (strain PYR-GCK) (Mycobacterium gilvum (strain PYR-GCK)): leuB (A4TE12)
- Mycolicibacterium paratuberculosis (strain ATCC BAA-968 / K-10) (Mycobacterium paratuberculosis): leuB (Q73VI1)
- Mycolicibacterium vanbaalenii (strain DSM 7251 / JCM 13017 / BCRC 16820 / KCTC 9966 / NRRL B-24157 / PYR-1) (Mycobacterium vanbaalenii): leuB (A1T6Z4)
- Neisseria gonorrhoeae (strain ATCC 700825 / FA 1090): leuB (Q5F8T6)
- Neisseria lactamica: leuB (P50180)
- Neisseria meningitidis serogroup A / serotype 4A (strain DSM 15465 / Z2491): leuB (Q9JU79)
- Neisseria meningitidis serogroup B (strain ATCC BAA-335 / MC58): leuB (Q9JZI9)
- Neurospora crassa (strain ATCC 24698 / 74-OR23-1A / CBS 708.71 / DSM 1257 / FGSC 987): leu-1 (P34738)
- Nitratidesulfovibrio vulgaris (strain ATCC 29579 / DSM 644 / CCUG 34227 / NCIMB 8303 / VKM B-1760 / Hildenborough) (Desulfovibrio vulgaris): leuB (Q726X1)
- Nitrobacter winogradskyi (strain ATCC 25391 / DSM 10237 / CIP 104748 / NCIMB 11846 / Nb-255): leuB (Q3SNU3)
- Nitrosococcus oceani (strain ATCC 19707 / BCRC 17464 / JCM 30415 / NCIMB 11848 / C-107): leuB (Q3JCC4)
- Nitrosomonas europaea (strain ATCC 19718 / CIP 103999 / KCTC 2705 / NBRC 14298): leuB (Q82WI6)
- Nitrosospira multiformis (strain ATCC 25196 / NCIMB 11849 / C 71): leuB (Q2Y7Q8)
- Nocardia farcinica (strain IFM 10152): leuB (Q5YRX2)
- Nostoc sp. (strain PCC 7120 / SAG 25.82 / UTEX 2576): leuB (Q8YXA2)
- Novosphingobium aromaticivorans (strain ATCC 700278 / DSM 12444 / CCUG 56034 / CIP 105152 / NBRC 16084 / F199): leuB (Q2G4X5)
- Oceanobacillus iheyensis (strain DSM 14371 / CIP 107618 / JCM 11309 / KCTC 3954 / HTE831): leuB (Q8EN68)
- Oleidesulfovibrio alaskensis (strain ATCC BAA-1058 / DSM 17464 / G20) (Desulfovibrio alaskensis): leuB (Q30WD0)
- Parafrankia sp. (strain EAN1pec): leuB (A8L554)
- Paramagnetospirillum magneticum (strain ATCC 700264 / AMB-1) (Magnetospirillum magneticum): leuB (Q2VZV2)
- Parasynechococcus marenigrum (strain WH8102): leuB (Q7U840)
- Pasteurella multocida (strain Pm70): leuB (Q9CJN6)
- Pectobacterium atrosepticum (strain SCRI 1043 / ATCC BAA-672) (Erwinia carotovora subsp. atroseptica): leuB (Q6D0G7)
- Pelagibacter ubique (strain HTCC1062): leuB (Q4FP17)
- Phanerodontia chrysosporium (White-rot fungus) (Sporotrichum pruinosum): LEU2 (O59930)
- Photobacterium profundum (strain SS9): leuB (Q6LV25)
- Photorhabdus laumondii subsp. laumondii (strain DSM 15139 / CIP 105565 / TT01) (Photorhabdus luminescens subsp. laumondii): leuB (Q7N128)
- Pichia angusta (Yeast) (Hansenula polymorpha): LEU2 (P34733)
- Priestia megaterium (strain DSM 319 / IMG 1521) (Bacillus megaterium): leuB (P41019)
- Prochlorococcus marinus (strain MIT 9312): leuB (Q31B91)
- Prochlorococcus marinus (strain MIT 9313): leuB (Q7V842)
- Prochlorococcus marinus (strain NATL2A): leuB (Q46LE2)
- Prochlorococcus marinus (strain SARG / CCMP1375 / SS120): leuB (Q7VC80)
- Prochlorococcus marinus subsp. pastoris (strain CCMP1986 / NIES-2087 / MED4): leuB (Q7V1R9)
- Pseudoalteromonas translucida (strain TAC 125): leuB (Q3IJS3)
- Pseudomonas aeruginosa (strain ATCC 15692 / DSM 22644 / CIP 104116 / JCM 14847 / LMG 12228 / 1C / PRS 101 / PAO1): leuB (Q51375)
- Pseudomonas fluorescens (strain ATCC BAA-477 / NRRL B-23932 / Pf-5): leuB (Q4KF05)
- Pseudomonas fluorescens (strain Pf0-1): leuB (Q3KF21)
- Pseudomonas putida (strain ATCC 47054 / DSM 6125 / CFBP 8728 / NCIMB 11950 / KT2440): leuB (Q88LE5)
- Pseudomonas savastanoi pv. phaseolicola (strain 1448A / Race 6) (Pseudomonas syringae pv. phaseolicola (strain 1448A / Race 6)): leuB (Q48K97)
- Pseudomonas syringae pv. syringae (strain B728a): leuB (Q4ZUZ4)
- Pseudomonas syringae pv. tomato (strain ATCC BAA-871 / DC3000): leuB (Q884C0)
- Psychrobacter arcticus (strain DSM 17307 / VKM B-2377 / 273-4): leuB (Q4FRV0)
- Psychrobacter cryohalolentis (strain ATCC BAA-1226 / DSM 17306 / VKM B-2378 / K5): leuB (Q1QAF5)
- Ralstonia nicotianae (strain ATCC BAA-1114 / GMI1000) (Ralstonia solanacearum): leuB (Q8XXX5)
- Rhizobium etli (strain ATCC 51251 / DSM 11541 / JCM 21823 / NBRC 15573 / CFN 42): leuB (Q2K2V0)
- Rhizobium johnstonii (strain DSM 114642 / LMG 32736 / 3841) (Rhizobium leguminosarum bv. viciae): leuB (Q1MA50)
- Rhizobium meliloti (strain 1021) (Ensifer meliloti) (Sinorhizobium meliloti): leuB (Q92KY8)
- Rhodococcus erythropolis (strain PR4 / NBRC 100887): leuB (C0ZXM4)
- Rhodococcus jostii (strain RHA1): leuB (Q0S2H1)
- Rhodococcus opacus (strain B4): leuB (C1B2M3)
- Rhodopirellula baltica (strain DSM 10527 / NCIMB 13988 / SH1): leuB (Q7UIE1)
- Rhodopseudomonas palustris (strain ATCC BAA-98 / CGA009): leuB (Q6ND82)
- Rhodopseudomonas palustris (strain BisB18): leuB (Q21CS1)
- Rhodopseudomonas palustris (strain HaA2): leuB (Q2J3B4)
- Rhodospirillum rubrum (strain ATCC 11170 / ATH 1.1.1 / DSM 467 / LMG 4362 / NCIMB 8255 / S1): leuB (Q2RV53)
- Ruegeria pomeroyi (strain ATCC 700808 / DSM 15171 / DSS-3) (Silicibacter pomeroyi): leuB (Q5LWZ5)
- Saccharolobus solfataricus (strain ATCC 35092 / DSM 1617 / JCM 11322 / P2) (Sulfolobus solfataricus): leuB (Q9UXB2)
- Saccharomyces cerevisiae (strain ATCC 204508 / S288c) (Baker's yeast): LEU2 (P04173)
- Saccharophagus degradans (strain 2-40 / ATCC 43961 / DSM 17024): leuB (Q21IY5)
- Saccharopolyspora erythraea (strain ATCC 11635 / DSM 40517 / JCM 4748 / NBRC 13426 / NCIMB 8594 / NRRL 2338): leuB (A4FMQ2)
- Salinibacter ruber (strain DSM 13855 / M31): leuB (Q2S0M8)
- Salmonella choleraesuis (strain SC-B67): leuB (Q57TE7)
- Salmonella paratyphi A (strain ATCC 9150 / SARB42): leuB (Q5PDG2)
- Salmonella typhi: leuB (Q8Z9I1)
- Salmonella typhimurium (strain LT2 / SGSC1412 / ATCC 700720): leuB (P37412)
- Scheffersomyces stipitis (strain ATCC 58785 / CBS 6054 / NBRC 10063 / NRRL Y-11545) (Yeast) (Pichia stipitis): LEU2 (O94114)
- Schizosaccharomyces pombe (strain 972 / ATCC 24843) (Fission yeast): leu1 (P18869)
- Shewanella oneidensis (strain ATCC 700550 / JCM 31522 / CIP 106686 / LMG 19005 / NCIMB 14063 / MR-1): leuB (Q8E9N3)
- Shigella boydii serotype 4 (strain Sb227): leuB (Q326G2)
- Shigella dysenteriae serotype 1 (strain Sd197): leuB (Q32K21)
- Shigella flexneri: leuB (Q83SP1)
- Shigella sonnei (strain Ss046): leuB (Q3Z5T7)
- Shouchella clausii (strain KSM-K16) (Alkalihalobacillus clausii): leuB (Q5WEN4)
- Sodalis glossinidius (strain morsitans): leuB (Q2NVW4)
- Solanum tuberosum (Potato): P29696
- Sordaria macrospora (strain ATCC MYA-333 / DSM 997 / K(L3346) / K-hell): LEU1 (Q6TWC4)
- Staphylococcus aureus (strain COL): leuB (Q5HEE3)
- Staphylococcus aureus (strain MRSA252): leuB (Q6GF15)
- Staphylococcus aureus (strain MSSA476): leuB (Q6G7Q0)
- Staphylococcus aureus (strain MW2): leuB (Q8NVJ0)
- Staphylococcus aureus (strain Mu50 / ATCC 700699): leuB (P65100)
- Staphylococcus aureus (strain N315): leuB (P65101)
- Staphylococcus aureus (strain NCTC 8325 / PS 47): leuB (Q2FWK2)
- Staphylococcus aureus (strain USA300): leuB (Q2FF66)
- Staphylococcus aureus (strain bovine RF122 / ET3-1): leuB (Q2YUF1)
- Staphylococcus epidermidis (strain ATCC 12228 / FDA PCI 1200): leuB (Q8CNL2)
- Staphylococcus epidermidis (strain ATCC 35984 / DSM 28319 / BCRC 17069 / CCUG 31568 / BM 3577 / RP62A): leuB (Q5HMF8)
- Staphylococcus haemolyticus (strain JCSC1435): leuB (Q4L7U1)
- Staphylococcus saprophyticus subsp. saprophyticus (strain ATCC 15305 / DSM 20229 / NCIMB 8711 / NCTC 7292 / S-41): leuB (Q49Z13)
- Streptococcus mutans serotype c (strain ATCC 700610 / UA159): leuB (Q8DTG3)
- Streptococcus pneumoniae (strain ATCC BAA-255 / R6): leuB (Q8DPJ4)
- Streptococcus thermophilus (strain ATCC BAA-250 / LMG 18311): leuB (Q5M405)
- Streptococcus thermophilus (strain CNRZ 1066): leuB (Q5LZF3)
- Streptomyces avermitilis (strain ATCC 31267 / DSM 46492 / JCM 5070 / NBRC 14893 / NCIMB 12804 / NRRL 8165 / MA-4680): leuB (Q82JN6)
- Streptomyces coelicolor (strain ATCC BAA-471 / A3(2) / M145): leuB (O86504)
- Streptomyces griseus subsp. griseus (strain JCM 4626 / CBS 651.72 / NBRC 13350 / KCC S-0626 / ISP 5235): leuB (B1VZ57)
- Sulfurimonas denitrificans (strain ATCC 33889 / DSM 1251) (Thiomicrospira denitrificans (strain ATCC 33889 / DSM 1251)): leuB (Q30RK2)
- Sulfurisphaera tokodaii (strain DSM 16993 / JCM 10545 / NBRC 100140 / 7) (Sulfolobus tokodaii): leuB (P50455)
- Symbiobacterium thermophilum (strain DSM 24528 / JCM 14929 / IAM 14863 / T): leuB (Q67JY2)
- Synechococcus elongatus (strain ATCC 33912 / PCC 7942 / FACHB-805) (Anacystis nidulans R2): leuB (Q31N34)
- Synechococcus sp. (strain ATCC 27144 / PCC 6301 / SAUG 1402/1) (Anacystis nidulans): leuB (Q5MZ40)
- Synechococcus sp. (strain CC9605): leuB (Q3AIH4)
- Synechococcus sp. (strain CC9902): leuB (Q3AYS1)
- Synechococcus sp. (strain JA-2-3B'a(2-13)) (Cyanobacteria bacterium Yellowstone B-Prime): leuB (Q2JL30)
- Synechococcus sp. (strain JA-3-3Ab) (Cyanobacteria bacterium Yellowstone A-Prime): leuB (Q2JTN8)
- Synechocystis sp. (strain ATCC 27184 / PCC 6803 / Kazusa): leuB (P73960)
- Syntrophotalea carbinolica (strain DSM 2380 / NBRC 103641 / GraBd1) (Pelobacter carbinolicus): leuB (Q3A3B2)
- Thermobifida fusca (strain YX): leuB (Q47SB4)
- Thermosynechococcus vestitus (strain NIES-2133 / IAM M-273 / BP-1): leuB (P59029)
- Thermotoga maritima (strain ATCC 43589 / DSM 3109 / JCM 10099 / NBRC 100826 / MSB8): leuB (Q9WZ26)
- Thermus aquaticus: leuB (P24098)
- Thermus thermophilus: leuB (P61495)
- Thermus thermophilus (strain ATCC 27634 / DSM 579 / HB8): leuB (Q5SIY4)
- Thermus thermophilus (strain ATCC BAA-163 / DSM 7039 / HB27): leuB (P61494)
- Thiobacillus denitrificans (strain ATCC 25259 / T1): leuB (Q3SHL3)
- Trichormus variabilis (strain ATCC 29413 / PCC 7937) (Anabaena variabilis): leuB (Q3M8T9)
- Vibrio cholerae serotype O1 (strain ATCC 39315 / El Tor Inaba N16961): leuB (Q9KP82)
- Vibrio parahaemolyticus serotype O3:K6 (strain RIMD 2210633): leuB (Q87SS8)
- Vibrio vulnificus (strain CMCP6): leuB (Q8DEE0)
- Vibrio vulnificus (strain YJ016): leuB (Q7MP78)
- Wickerhamomyces anomalus (Yeast) (Hansenula anomala): LEU2 (Q9HDQ1)
- Williopsis jadinii (Torula yeast) (Cyberlindnera jadinii): LEU2 (P08791)
- Wolinella succinogenes (strain ATCC 29543 / DSM 1740 / CCUG 13145 / JCM 31913 / LMG 7466 / NCTC 11488 / FDC 602W) (Vibrio succinogenes): leuB (Q7M886)
- Xanthomonas campestris pv. campestris (strain 8004): leuB (Q4UYG2)
- Xanthomonas campestris pv. campestris (strain ATCC 33913 / DSM 3586 / NCPPB 528 / LMG 568 / P 25): leuB (Q8P5L1)
- Xanthomonas citri pv. citri (strain 306): leuB (Q8PH05)
- Xanthomonas euvesicatoria pv. vesicatoria (strain 85-10) (Xanthomonas campestris pv. vesicatoria): leuB (Q3BPJ8)
- Xanthomonas oryzae pv. oryzae (strain KACC10331 / KXO85): leuB (Q5H4C7)
- Xanthomonas oryzae pv. oryzae (strain MAFF 311018): leuB (Q2P762)
- Xylella fastidiosa (strain 9a5c): leuB (Q9PAX3)
- Xylella fastidiosa (strain Temecula1 / ATCC 700964): leuB (Q87BQ1)
- Yarrowia lipolytica (strain CLIB 122 / E 150) (Yeast) (Candida lipolytica): LEU2 (P18120)
- Yersinia pestis: leuB (Q8ZIG9)
- Yersinia pseudotuberculosis serotype I (strain IP32953): leuB (Q66EM2)
- Zygosaccharomyces bailii: LEU2 (Q9P3Y0)
- Zygosaccharomyces rouxii (Yeast) (Saccharomyces rouxii): LEU2 (Q96WI0)
- Zymomonas mobilis subsp. mobilis (strain ATCC 31821 / ZM4 / CP4): leuB (Q5NPQ9)
- Zymoseptoria tritici (Speckled leaf blotch fungus) (Septoria tritici): LEUC (Q9Y897)
